1-Palmitoylglycerophosphocholine (cpd02533) in ModelSEED biochemistry

formula C24H50NO7P, charge 0, mass 495.0; SMILES CCCCCCCCCCCCCCCC(=O)OC[C@@H](O)COP(=O)([O-])OCC[N+](C)(C)C; InChIKey ASWBNKHCZGQVJV-HSZRJFAPSA-N

Synonyms: (2R)-2-hydroxy-3-(hexadecanoyloxy)propyl 2-(trimethylazaniumyl)ethyl phosphate; (2R)-3-(hexadecanoyloxy)-2-hydroxypropyl 2-(trimethylammonio)ethyl phosphate; 1-16:0-2-lysophosphatidylcholine; 1-16:0-lysoPC; 1-16:0-lysophosphatidylcholine; 1-Palmitoyl-sn-glycero-3-phosphocholine; 1-hexadecanoyl-2-lysophosphatidylcholine; 1-hexadecanoyl-sn-glycero-3-phosphocholine

KEGG C04102; MetaCyc CPD-8343; ChEBI 72998

Formed in:
- H2O [inside] + ATP [inside] + 1-Palmitoylglycerophosphocholine [inside] => ADP [inside] + Phosphate [inside] + H+ [inside] + 1-Palmitoylglycerophosphocholine [outside] (rxn18280, EC 3.6.3.1)
- H2O + 1,2-dihexadecanoyl-sn-glycero-3-phosphocholine => H+ + Palmitate + 1-Palmitoylglycerophosphocholine (rxn48083)
- 1-Hexadecanoyl-2-(9Z-octadecenoyl)-sn-glycero-3-phosphocholine + N-(acetyl)-sphing-4-enine <=> 1-Palmitoylglycerophosphocholine + 1-(9Z-octadecenoyl)-N-(acetyl)-sphing-4-enine (rxn50869)
- N-(acetyl)-sphing-4-enine + 1-hexadecanoyl-2-(5Z,8Z,11Z,14Z-eicosatetraenoyl)-sn-glycero-3-phosphocholine <=> 1-Palmitoylglycerophosphocholine + 1-(5Z,8Z,11Z,14Z)-eicosatetraenoyl-N-(acetyl)-sphing-4-enine (rxn50873)
- H2O + 1-Hexadecanoyl-2-(9Z-octadecenoyl)-sn-glycero-3-phosphocholine => H+ + Oleate + 1-Palmitoylglycerophosphocholine (rxn50875)
- 1-16:0-2-18:2-phosphatidylcholine + N-(acetyl)-sphing-4-enine <=> 1-Palmitoylglycerophosphocholine + 1-(9Z,12Z-octadecadienoyl)-N-acetylsphing-4-enine (rxn50882)
- N-(acetyl)-sphing-4-enine + 1-hexadecanoyl-2-(4Z,7Z,10Z,13Z,16Z,19Z-docosahexaenoyl)-sn-glycero-3-phosphocholine <=> 1-Palmitoylglycerophosphocholine + 1-(4Z,7Z,10Z,13Z,16Z,19Z-docosahexaenoyl)-N-(acetyl)-sphing-4-enine (rxn50885)
- H2O + 1-hexadecanoyl-2-(5Z,8Z,11Z,14Z-eicosatetraenoyl)-sn-glycero-3-phosphocholine => H+ + Arachidonate + 1-Palmitoylglycerophosphocholine (rxn51172)
- H2O + 1-hexadecanoyl-2-(5-oxopentanoyl)-sn-glycero-3-phosphocholine => H+ + 5-Oxopentanoate + 1-Palmitoylglycerophosphocholine (rxn51185)
- H2O + 1-16:0-2-18:2-phosphatidylcholine => H+ + Linoleate + 1-Palmitoylglycerophosphocholine (rxn51253)
- H2O + 1-hexadecanoyl-2-[9-hydroperoxy-(10E-octadecenoyl)]-sn-glycero-3-phosphocholine <=> H+ + 1-Palmitoylglycerophosphocholine + 9-hydroperoxy-10E-octadecenoate (rxn51330)
- H2O + 1-hexadecanoyl-2-(10-hydroperoxy-8E-octadecenoyl)-sn-glycero-3-phosphocholine <=> H+ + 1-Palmitoylglycerophosphocholine + 10-hydroperoxy-8E-octadecenoate (rxn51331)
- H2O + 1-hexadecanoyl-2-glutaroyl-sn-glycero-3-phosphocholine => H+ + Glutarate + 1-Palmitoylglycerophosphocholine (rxn51332)
- H2O + 1-hexadecanoyl-2-(9-oxononanoyl)-sn-glycero-3-phosphocholine => H+ + 1-Palmitoylglycerophosphocholine + 9-Oxononanoic acid (rxn51337)
- H2O + 1-hexadecanoyl-2-propionyl-sn-glycero-3-phosphocholine => H+ + Propionate + 1-Palmitoylglycerophosphocholine (rxn51340)
- H2O + 1-hexadecanoyl-2-butanoyl-sn-glycero-3-phosphocholine => H+ + Butyrate + 1-Palmitoylglycerophosphocholine (rxn51341)
- H2O + 1-hexadecanoyl-2-pentanoyl-sn-glycero-3-phosphocholine => H+ + Valerate + 1-Palmitoylglycerophosphocholine (rxn51342)
- H2O + 1-hexadecanoyl-2-acetyl-sn-glycero-3-phosphocholine => Acetate + H+ + 1-Palmitoylglycerophosphocholine (rxn51343)
- H2O + 1-hexadecanoyl-2-(4Z,7Z,10Z,13Z,16Z,19Z-docosahexaenoyl)-sn-glycero-3-phosphocholine => H+ + 1-Palmitoylglycerophosphocholine + Docosahexaenoic acid (rxn51348)
- H2O + 1-hexadecanoyl-2-nonadioyl-sn-glycero-3-phosphocholine => H+ + 1-Palmitoylglycerophosphocholine + Azelaic acid (rxn51383)
- Cerebrosterol + CPD-17523 <=> 1-Palmitoylglycerophosphocholine + (24S)-24-hydroxycholesterol ester (rxn51681)
- Cerebrosterol + 1-16:0-2-18:2-phosphatidylcholine <=> 1-Palmitoylglycerophosphocholine + (24S)-hydroxycholesterol 3-linoleoate (rxn51683)
- 1-16:0-2-18:2-phosphatidylcholine + 1'-[1,2-di-(9Z,12Z-octadecadienoyl)-sn-glycero-3-phospho]-3'-[1-(9Z,12Z-octadecadienoyl)-sn-glycero-3-phospho]-glycerol <=> 1-Palmitoylglycerophosphocholine + 1',3'-bis-[1,2-di-(9Z,12Z-octadecadienoyl)-sn-glycero-3-phospho]-glycerol (rxn51796)
- 1-16:0-2-18:2-phosphatidylcholine + 1'-[1,2-di-(9Z,12Z-octadecadienoyl)-sn-glycero-3-phospho]-3'-[2-(9Z,12Z-octadecadienoyl)-sn-glycero-3-phospho]-glycerol <=> 1-Palmitoylglycerophosphocholine + 1',3'-bis-[1,2-di-(9Z,12Z-octadecadienoyl)-sn-glycero-3-phospho]-glycerol (rxn51797)
- Na+ [inside] + 1-Palmitoylglycerophosphocholine [inside] <=> Na+ [outside] + 1-Palmitoylglycerophosphocholine [outside] (rxn51812)
- 1,2-dihexadecanoyl-sn-glycero-3-phosphocholine + 1,2-(9Z-octadecenoyl)-sn-glycero-3-phosphoethanolamine <=> H+ + 1-Palmitoylglycerophosphocholine + N-hexadecanoyl-1,2-di-(9Z-octadecenoyl)-sn-glycero-3-phosphoethanolamine (rxn52034)
- 1,2-(9Z-octadecenoyl)-sn-glycero-3-phosphoethanolamine + 1-hexadecanoyl-2-(5Z,8Z,11Z,14Z-eicosatetraenoyl)-sn-glycero-3-phosphocholine <=> H+ + 1-Palmitoylglycerophosphocholine + N-(5Z,8Z,11Z,14Z-eicosatetraenoyl)-1,2-di-(9Z-octadecenoyl)-sn-glycero-3-phosphoethanolamine (rxn52093)
- Cholesterol + 1-hexadecanoyl-2-(5Z,8Z,11Z,14Z-eicosatetraenoyl)-sn-glycero-3-phosphocholine <=> 1-Palmitoylglycerophosphocholine + cholesteryl (5Z,8Z,11Z,14Z)-eicosatetraenoate (rxn53501)
- Cholesterol + CPD-17523 <=> Cholesterol ester + 1-Palmitoylglycerophosphocholine (rxn53502)
- Cholesterol + 1-Hexadecanoyl-2-(9Z-octadecenoyl)-sn-glycero-3-phosphocholine <=> 1-Palmitoylglycerophosphocholine + Cholesteryl oleate (rxn53503)
- Cholesterol + 1-hexadecanoyl-2-(5Z,8Z,11Z-eicosatrienoyl)-sn-glycero-3-phosphocholine <=> 1-Palmitoylglycerophosphocholine + cholesteryl (5Z,8Z,11Z)-eicosatrienoate (rxn53504)
- Cholesterol + 1-hexadecanoyl-2-(8Z,11Z,14Z-eicosatrienoyl)-sn-glycero-3-phosphocholine <=> 1-Palmitoylglycerophosphocholine + cholesteryl (8Z,11Z,14Z)-eicosatrienoate (rxn53505)
- Cholesterol + 1-hexadecanoyl-2-(5Z,8Z,11Z,14Z,17Z-eicosapentaenoyl)-sn-glycero-3-phosphocholine <=> 1-Palmitoylglycerophosphocholine + (5Z,8Z,11Z,14Z,17Z-eicosapentaenoyl)-cholesterol (rxn53506)
- Cholesterol + 1-16:0-2-18:2-phosphatidylcholine <=> 1-Palmitoylglycerophosphocholine + Cholesteryl linoleate (rxn53507)
- Cholesterol + 1-hexadecanoyl-2-(6Z,9Z,12Z-octadecatrienoyl)-sn-glycero-3-phosphocholine <=> 1-Palmitoylglycerophosphocholine + (6Z,9Z,12Z-octadecatrienoyl)-cholesterol (rxn53508)
- Cholesterol + 1-hexadecanoyl-2-(11Z,14Z,17Z-eicosatrienoyl)-sn-glycero-3-phosphocholine <=> 1-Palmitoylglycerophosphocholine + (11Z,14Z,17Z-eicosatrienoyl)-cholesterol (rxn53517)
- Cholesterol + 1-16:0-2-18:3-phosphatidylcholine <=> 1-Palmitoylglycerophosphocholine + 18:3 cholesteryl ester (rxn53518)
- H2O + 1-hexadecanoyl-2-octadecanoyl-sn-glycero-3-phosphocholine => H+ + ocdca + 1-Palmitoylglycerophosphocholine (rxn54095)
- 1-Hexadecanoyl-2-(9Z-octadecenoyl)-sn-glycero-3-phosphocholine + 1,2-(9Z-octadecenoyl)-sn-glycero-3-phosphoethanolamine <=> H+ + 1-Palmitoylglycerophosphocholine + N,1,2-tri-(9Z-octadecenoyl)-sn-glycero-3-phosphoethanolamine (rxn54110)
- 1-Alkenylglycerophosphoethanolamine + 1-hexadecanoyl-2-(5Z,8Z,11Z,14Z-eicosatetraenoyl)-sn-glycero-3-phosphocholine <=> 1-Palmitoylglycerophosphocholine + 1-O-(1Z)-alkenyl-2-(5Z,8Z,11Z,14Z)-eicosatetraenoyl-sn-glycero-3-phosphoethanolamine (rxn55533)
- 1-Alkenylglycerophosphoethanolamine + 1-16:0-2-18:2-phosphatidylcholine <=> 1-Palmitoylglycerophosphocholine + 1-O-(1Z-alkenyl)-2-(9Z,12Z-octadecadienoyl)-sn-glycero-3-phosphoethanolamine (rxn55534)
- 1-Acyl-sn-glycerol 3-phosphate + 1-16:0-2-18:2-phosphatidylcholine <=> 1-Palmitoylglycerophosphocholine + 1-(9Z-octadecenoyl)-2-(9Z, 12Z-octadecadienoyl)-sn-glycero-3-phosphate (rxn55773)
Consumed in:
- Palmitoyl-CoA + 1-Palmitoylglycerophosphocholine <=> CoA + 1,2-dihexadecanoyl-sn-glycero-3-phosphocholine (rxn46894)
- strcoa + 1-Palmitoylglycerophosphocholine <=> CoA + 1-hexadecanoyl-2-octadecanoyl-sn-glycero-3-phosphocholine (rxn50451)
- Oleoyl-CoA + 1-Palmitoylglycerophosphocholine <=> CoA + 1-Hexadecanoyl-2-(9Z-octadecenoyl)-sn-glycero-3-phosphocholine (rxn50452)
- Linoleoyl-CoA + 1-Palmitoylglycerophosphocholine <=> CoA + 1-16:0-2-18:2-phosphatidylcholine (rxn50453)
- Arachidonyl-CoA + 1-Palmitoylglycerophosphocholine <=> CoA + 1-hexadecanoyl-2-(5Z,8Z,11Z,14Z-eicosatetraenoyl)-sn-glycero-3-phosphocholine (rxn50454)
- 1-Palmitoylglycerophosphocholine + 16:1-delta9-CoA <=> CoA + 1-hexadecanoyl-2-(9Z-hexadecenoyl)-sn-glycero-3-phosphocholine (rxn50630)
- 1-Palmitoylglycerophosphocholine + (4Z,7Z,10Z,13Z,16Z,19Z)-Docosahexaenoyl-CoA <=> CoA + 1-hexadecanoyl-2-(4Z,7Z,10Z,13Z,16Z,19Z-docosahexaenoyl)-sn-glycero-3-phosphocholine (rxn50659)
- Lauroyl-CoA + 1-Palmitoylglycerophosphocholine <=> CoA + 1-hexadecanoyl-2-dodecanoyl-sn-glycero-3-phosphocholine (rxn50668)
- Acetyl-CoA + 1-Palmitoylglycerophosphocholine <=> CoA + 1-hexadecanoyl-2-acetyl-sn-glycero-3-phosphocholine (rxn50706)
- 1-Palmitoylglycerophosphocholine + Hexanoyl-CoA <=> CoA + 1-hexadecanoyl-2-hexanoyl-sn-glycero-3-phosphocholine (rxn50733)
- Octanoyl-CoA + 1-Palmitoylglycerophosphocholine <=> CoA + 1-hexadecanoyl-2-octanoyl-sn-glycero-3-phosphocholine (rxn50734)
- 1-Palmitoylglycerophosphocholine + Decanoyl-CoA <=> CoA + 1-hexadecanoyl-2-decanoyl-sn-glycero-3-phosphocholine (rxn50735)
- Myristoyl-CoA + 1-Palmitoylglycerophosphocholine <=> CoA + 1-palmitoyl-2-myristoyl-sn-glycero-3-phosphocholine (rxn50736)
- H2O + 1-Palmitoylglycerophosphocholine => H+ + Choline + 1-Palmitoylglycerol 3-phosphate (rxn50916)
- H2O + 1-Palmitoylglycerophosphocholine => H+ + Palmitate + Glycerophosphocholine (rxn51174)
- 2 1-Palmitoylglycerophosphocholine <=> Glycerophosphocholine + 1,2-dihexadecanoyl-sn-glycero-3-phosphocholine (rxn51269)
- 1-Palmitoylglycerophosphocholine + 1-16:0-lysoPE <=> Glycerophosphocholine + 1,2-dipalmitoyl-phosphatidyl-ethanolamine (rxn51273)
- H2O + 1-Palmitoylglycerophosphocholine => H+ + Phosphocholine + 1-hexadecanoyl-sn-glycerol (rxn51322)
- 1-Palmitoylglycerophosphocholine + 1-Acylglycerophosphoinositol <=> Glycerophosphocholine + a 1-acyl-2-hexadecanoyl-sn-glycero-3-phospho-(1D-myo-inositol) (rxn51375)
- Icosanoyl-CoA + 1-Palmitoylglycerophosphocholine <=> CoA + 1-hexadecanoyl-2-eicosanoyl-sn-glycero-3-phosphocholine (rxn51691)
- 1-Palmitoylglycerophosphocholine + 1,2-di-(9Z-hexadecenoyl)-sn-glycero-3-phosphocholine <=> 1-(9Z-hexadecenoyl)-sn-glycero-3-phosphocholine + 1-hexadecanoyl-2-(9Z-hexadecenoyl)-sn-glycero-3-phosphocholine (rxn51799)
- 1-Palmitoylglycerophosphocholine + (2-{[2,3-bis(octadecanoyloxy)propyl phosphonato]oxy}ethyl)trimethylazanium <=> 1-18:0-lysoPC + 1-hexadecanoyl-2-octadecanoyl-sn-glycero-3-phosphocholine (rxn51800)
- 1-Palmitoylglycerophosphocholine + 1,2-(9Z-octadecenoyl)-sn-glycero-3-phosphocholine <=> 1-Oleoylglycerophosphocholine + 1-Hexadecanoyl-2-(9Z-octadecenoyl)-sn-glycero-3-phosphocholine (rxn51801)
- 1-Palmitoylglycerophosphocholine + 1-16:0-2-18:2-phosphatidylethanolamine <=> 1-16:0-2-18:2-phosphatidylcholine + 1-16:0-lysoPE (rxn51802)
- 1-Palmitoylglycerophosphocholine + 1-16:0-2-18:2-phosphatidate <=> 1-Palmitoylglycerol 3-phosphate + 1-16:0-2-18:2-phosphatidylcholine (rxn51803)
- 1-Palmitoylglycerophosphocholine + 1-hexadecanoyl-2-(9Z,12Z-octadecadienoyl)-sn-glycero-3-phospho-(1'-sn-glycerol) <=> 1-16:0-2-18:2-phosphatidylcholine + 1-acyl-sn-glycero-3-phosphoglycerol (n-C16:0) (rxn51804)
- 1-Palmitoylglycerophosphocholine + 2-Acetyl-1-alkyl-sn-glycero-3-phosphocholine <=> 1-Alkyl-sn-glycero-3-phosphocholine + 1-hexadecanoyl-2-acetyl-sn-glycero-3-phosphocholine (rxn53539)
- 1-Palmitoylglycerophosphocholine <=> Choline + 1-hexadecanoyl-sn-glycero-2,3-cyclic phosphate (rxn54908)
- 1-Palmitoylglycerophosphocholine + 1-O-hexadecyl-sn-glycero-3-phosphocholine <=> Glycerophosphocholine + 1-O-hexadecyl-2-hexadecanoyl-sn-glycero-3-phosphocholine (rxn55509)
- 1-Palmitoylglycerophosphocholine + 1-16:0-lysoPE <=> Glycerophosphoethanolamine + 1,2-dihexadecanoyl-sn-glycero-3-phosphocholine (rxn55529)
- 1-Palmitoylglycerophosphocholine + 1-Alkenylglycerophosphoethanolamine <=> Glycerophosphocholine + 1-O-(1Z)-alkenyl-2-hexadecanoyl-sn-glycero-3-phosphoethanolamine (rxn55531)
- 1-Palmitoylglycerophosphocholine + 1-octadecanoyl-2-(5Z,8Z,11Z,14Z)-eicosatetraenoyl-sn-glycero-3-phosphoethanolamine <=> 1-acyl-sn-glycero-3-phosphoethanolamine (n-C18:0) + 1-hexadecanoyl-2-(5Z,8Z,11Z,14Z-eicosatetraenoyl)-sn-glycero-3-phosphocholine (rxn55535)
- 1-Palmitoylglycerophosphocholine + 1'-[1,2-di-(9Z-octadecenoyl)-sn-glycero-3-phospho]-3'-[1-(9Z-octadecenoyl)-2-hexadecanoyl-sn-glycero-3-phospho]-glycerol <=> 1,2-dihexadecanoyl-sn-glycero-3-phosphocholine + 1'-[1,2-di-(9Z-octadecenoyl)-sn-glycero-3-phospho]-3'-[1-(9Z-octadecenoyl)-sn-glycero-3-phospho]-glycerol (rxn56388)
- 1-Palmitoylglycerophosphocholine + 1'-[1,2-di-(9Z-octadecenoyl)-sn-glycero-3-phospho]-3'-[1-(9Z-octadecenoyl)-2-(9Z-hexadecenoyl)-sn-glycero-3-phospho]-glycerol <=> 1-hexadecanoyl-2-(9Z-hexadecenoyl)-sn-glycero-3-phosphocholine + 1'-[1,2-di-(9Z-octadecenoyl)-sn-glycero-3-phospho]-3'-[1-(9Z-octadecenoyl)-sn-glycero-3-phospho]-glycerol (rxn56394)
- 1-Palmitoylglycerophosphocholine + 1-16:0-2-18:2-phosphatidylcholine <=> 1,2-dihexadecanoyl-sn-glycero-3-phosphocholine + 2-(9Z,12Z-octadecadienoyl)-sn-glycero-3-phosphocholine (rxn56639)